8 reactions in ModelSEED biochemistry, ordered through shared intermediates.

1. rxn24837 | di-homo-gamma-linolenate delta5 desaturase | O2 + 8,11,14-Icosatrienoate + Donor-H2 <=> 2 H2O + Arachidonate + Acceptor | EC 1.14.19.-
2. rxn42950 | unnamed reaction | NADP + (3R)-hydroxy-20:2delta11,14 <=> NADPH + H+ + (11Z,14Z)-3-oxoicosa-11,14-dienoyl-CoA | dG'0 6.3 +/- 0.3 kcal/mol (eQuilibrator)
3. rxn45259 | unnamed reaction | H+ + Malonyl-CoA + Linoleoyl-CoA <=> CoA + CO2 + (11Z,14Z)-3-oxoicosa-11,14-dienoyl-CoA
4. rxn43898 | unnamed reaction | (3R)-hydroxy-20:2delta11,14 <=> H2O + (2E,11Z,14Z)-icosa-2,11,14-trienoyl-CoA | dG'0 0.6 +/- 0.4 kcal/mol (eQuilibrator)
5. rxn41583 | unnamed reaction | NADPH + H+ + (2E,11Z,14Z)-icosa-2,11,14-trienoyl-CoA => NADP + (11Z,14Z)-Icosadienoyl-CoA | dG'0 -15.5 +/- 0.4 kcal/mol (eQuilibrator)
6. rxn48367 | unnamed reaction | H+ + RH + (11Z,14Z)-Icosadienoyl-CoA <=> CoA + a [glycerolipid]-(11Z,14Z)-icosa-11,14-dienoate
7. rxn46128 | unnamed reaction | O2 + 2 H+ + 2 FERROCYTOCHROME-B5 + a [glycerolipid]-(11Z,14Z)-icosa-11,14-dienoate <=> 2 H2O + 2 FERRICYTOCHROME-B5 + CPD-17283 | EC 1.14.19.4
8. rxn42560 | di-homo-gamma-linolenate delta5 desaturase | O2 + 2 H+ + 2 FERROCYTOCHROME-B5 + CPD-17283 <=> 2 H2O + 2 FERRICYTOCHROME-B5 + CPD-17284 | EC 1.14.19.30

Name of this MetaCyc pathway: arachidonate biosynthesis IV (8-detaturase, lower eukaryotes)
Classes: Arachidonate Biosynthesis; Polyunsaturated Fatty Acid Biosynthesis; Unsaturated Fatty Acid Biosynthesis; Fatty Acid Biosynthesis; Fatty Acid and Lipid Biosynthesis